[pyruvate, water dikinase] kinase
Rhea reaction RHEA:46020

Enzyme classification: EC 2.7.11.33, [pyruvate, water dikinase] kinase
Equation: [pyruvate, water dikinase] + ADP = [pyruvate, water dikinase]-phosphate + AMP + H(+)
Participants:
- [pyruvate, water dikinase]: GENERIC:11425; reactive part hydroxy group (CHEBI:43176)
- ADP [ADP(3−)]: CHEBI:456216; formula C10H12N5O10P2, charge -3; SMILES Nc1ncnc2c1ncn2[C@@H]1O[C@H](COP(=O)([O-])OP(=O)([O-])[O-])[C@@H](O)[C@H]1O
- [pyruvate, water dikinase]-phosphate: GENERIC:11426; reactive part phosphate group (CHEBI:68546)
- AMP [adenosine 5'-monophosphate(2−)]: CHEBI:456215; formula C10H12N5O7P, charge -2; SMILES Nc1ncnc2c1ncn2[C@@H]1O[C@H](COP(=O)([O-])[O-])[C@@H](O)[C@H]1O
- H(+) [hydron]: CHEBI:15378; formula H, charge 1; SMILES [H+]
Reaction SMILES (left to right): *O[H].NC1=NC=NC2=C1N=CN2[C@@H]1O[C@H](COP(=O)([O-])OP(=O)([O-])[O-])[C@@H](O)[C@H]1O>>*OP(=O)([O-])[O-].NC1=NC=NC2=C1N=CN2[C@@H]1O[C@H](COP(=O)([O-])[O-])[C@@H](O)[C@H]1O.[H+]
Status: approved, chemically balanced.
Cross-references: MetaCyc RXN-13758

Enzymes curated in Swiss-Prot (206 proteins, 206 organisms):
- Escherichia coli (strain K12): ppsR, Phosphoenolpyruvate synthase regulatory protein (P0A8A4; experimental; PMID:20044937)
- Acidovorax ebreus (strain TPSY) (Diaphorobacter sp. (strain TPSY)): Dtpsy_2367, Putative phosphoenolpyruvate synthase regulatory protein (B9MC99; by sequence model)
- Acidovorax sp. (strain JS42): Ajs_2880, Putative phosphoenolpyruvate synthase regulatory protein (A1W9U6; by sequence model)
- Acinetobacter baumannii (strain AB0057): AB57_2500, Putative phosphoenolpyruvate synthase regulatory protein (B7IBB3; by sequence model)
- Acinetobacter baumannii (strain AB307-0294): ABBFA_001301, Putative phosphoenolpyruvate synthase regulatory protein (B7H0K8; by sequence model)
- Acinetobacter baumannii (strain ATCC 17978 / DSM 105126 / CIP 53.77 / LMG 1025 / NCDC KC755 / 5377): A1S_2163, Putative phosphoenolpyruvate synthase regulatory protein (A3M6P6; by sequence model)
- Acinetobacter baumannii (strain AYE): ABAYE1392, Putative phosphoenolpyruvate synthase regulatory protein (B0V7F2; by sequence model)
- Acinetobacter baumannii (strain SDF): ABSDF1578, Putative phosphoenolpyruvate synthase regulatory protein (B0VM18; by sequence model)
- Acinetobacter baylyi (strain ATCC 33305 / BD413 / ADP1): ACIAD2422, Putative phosphoenolpyruvate synthase regulatory protein (Q6F9R8; by sequence model)
- Aeromonas hydrophila subsp. hydrophila (strain ATCC 7966 / DSM 30187 / BCRC 13018 / CCUG 14551 / JCM 1027 / KCTC 2358 / NCIMB 9240 / NCTC 8049): AHA_2692, Putative phosphoenolpyruvate synthase regulatory protein (A0KLP9; by sequence model)
- Aeromonas salmonicida (strain A449): ASA_2545, Putative phosphoenolpyruvate synthase regulatory protein (A4SNV2; by sequence model)
- Albidiferax ferrireducens (strain ATCC BAA-621 / DSM 15236 / T118) (Rhodoferax ferrireducens): Rfer_2190, Putative phosphoenolpyruvate synthase regulatory protein (Q21WD9; by sequence model)
- Alcanivorax borkumensis (strain ATCC 700651 / DSM 11573 / NCIMB 13689 / SK2): ABO_1428, Putative phosphoenolpyruvate synthase regulatory protein (Q0VPM2; by sequence model)
- Alkalilimnicola ehrlichii (strain ATCC BAA-1101 / DSM 17681 / MLHE-1): Mlg_1889, Putative phosphoenolpyruvate synthase regulatory protein (Q0A7F4; by sequence model)
- Alteromonas mediterranea (strain DSM 17117 / CIP 110805 / LMG 28347 / Deep ecotype): MADE_1008595, Putative phosphoenolpyruvate synthase regulatory protein (B4RRY0; by sequence model)
- Aromatoleum aromaticum (strain DSM 19018 / LMG 30748 / EbN1) (Azoarcus sp. (strain EbN1)): AZOSEA33100, Putative phosphoenolpyruvate synthase regulatory protein (Q5NZS9; by sequence model)
- Azoarcus olearius: azo2168, Putative phosphoenolpyruvate synthase regulatory protein (A1K7I0; by sequence model)
- Azotobacter vinelandii (strain DJ / ATCC BAA-1303): Avin_23260, Putative phosphoenolpyruvate synthase regulatory protein (C1DHB9; by sequence model)
- Bordetella avium (strain 197N): BAV1750, Putative phosphoenolpyruvate synthase regulatory protein (Q2L142; by sequence model)
- Bordetella bronchiseptica (strain ATCC BAA-588 / NCTC 13252 / RB50) (Alcaligenes bronchisepticus): BB2621, Putative phosphoenolpyruvate synthase regulatory protein (Q7WJ78; by sequence model)
- Bordetella parapertussis (strain 12822 / ATCC BAA-587 / NCTC 13253): BPP1543, Putative phosphoenolpyruvate synthase regulatory protein (Q7WA44; by sequence model)
- Bordetella pertussis (strain Tohama I / ATCC BAA-589 / NCTC 13251): BP1435, Putative phosphoenolpyruvate synthase regulatory protein (Q7VYB4; by sequence model)
- Burkholderia ambifaria (strain ATCC BAA-244 / DSM 16087 / CCUG 44356 / LMG 19182 / AMMD) (Burkholderia cepacia (strain AMMD)): Bamb_2036, Putative phosphoenolpyruvate synthase regulatory protein (Q0BE31; by sequence model)
- Burkholderia ambifaria (strain MC40-6): BamMC406_1905, Putative phosphoenolpyruvate synthase regulatory protein (B1YS58; by sequence model)
- Burkholderia cenocepacia (strain ATCC BAA-245 / DSM 16553 / LMG 16656 / NCTC 13227 / J2315 / CF5610) (Burkholderia cepacia (strain J2315)): BceJ2315_20370, Putative phosphoenolpyruvate synthase regulatory protein (B4EC82; by sequence model)
- Burkholderia cenocepacia (strain HI2424): Bcen2424_2003, Putative phosphoenolpyruvate synthase regulatory protein (A0K8C7; by sequence model)
- Burkholderia lata (strain ATCC 17760 / DSM 23089 / LMG 22485 / NCIMB 9086 / R18194 / 383): Bcep18194_A5313, Putative phosphoenolpyruvate synthase regulatory protein (Q39F59; by sequence model)
- Burkholderia mallei (strain ATCC 23344): BMA1539, Putative phosphoenolpyruvate synthase regulatory protein (Q62JE0; by sequence model)
- Burkholderia mallei (strain NCTC 10229): BMA10229_A3272, Putative phosphoenolpyruvate synthase regulatory protein (A2SB89; by sequence model)
- Burkholderia mallei (strain NCTC 10247): BMA10247_1311, Putative phosphoenolpyruvate synthase regulatory protein (A3MKS6; by sequence model)
- Burkholderia mallei (strain SAVP1): BMASAVP1_A2039, Putative phosphoenolpyruvate synthase regulatory protein (A1V552; by sequence model)
- Burkholderia multivorans (strain ATCC 17616 / 249): Bmul_1273, Putative phosphoenolpyruvate synthase regulatory protein (A9AIN0; by sequence model)
- Burkholderia orbicola (strain AU 1054): Bcen_6074, Putative phosphoenolpyruvate synthase regulatory protein (Q1BHG6; by sequence model)
- Burkholderia orbicola (strain MC0-3): Bcenmc03_2023, Putative phosphoenolpyruvate synthase regulatory protein (B1JUD4; by sequence model)
- Burkholderia pseudomallei (strain 1106a): BURPS1106A_2476, Putative phosphoenolpyruvate synthase regulatory protein (A3NWL4; by sequence model)
- Burkholderia pseudomallei (strain 1710b): BURPS1710b_2566, Putative phosphoenolpyruvate synthase regulatory protein (Q3JR45; by sequence model)
- Burkholderia pseudomallei (strain 668): BURPS668_2420, Putative phosphoenolpyruvate synthase regulatory protein (A3NAT0; by sequence model)
- Burkholderia pseudomallei (strain K96243): BPSL2143, Putative phosphoenolpyruvate synthase regulatory protein (Q63T28; by sequence model)
- Burkholderia thailandensis (strain ATCC 700388 / DSM 13276 / CCUG 48851 / CIP 106301 / E264): BTH_I2043, Putative phosphoenolpyruvate synthase regulatory protein (Q2SWY2; by sequence model)
- Burkholderia vietnamiensis (strain G4 / LMG 22486) (Burkholderia cepacia (strain R1808)): Bcep1808_1909, Putative phosphoenolpyruvate synthase regulatory protein (A4JF59; by sequence model)
- Chromobacterium violaceum (strain ATCC 12472 / DSM 30191 / JCM 1249 / CCUG 213 / NBRC 12614 / NCIMB 9131 / NCTC 9757 / MK): CV_3710, Putative phosphoenolpyruvate synthase regulatory protein (Q7NRS0; by sequence model)
- Chromohalobacter israelensis (strain ATCC BAA-138 / DSM 3043 / CIP 106854 / NCIMB 13768 / 1H11) (Chromohalobacter salexigens): Csal_2063, Putative phosphoenolpyruvate synthase regulatory protein (Q1QVU4; by sequence model)
- Citrobacter koseri (strain ATCC BAA-895 / CDC 4225-83 / SGSC4696): CKO_01727, Putative phosphoenolpyruvate synthase regulatory protein (A8AH93; by sequence model)
- Colwellia psychrerythraea (strain 34H / ATCC BAA-681) (Vibrio psychroerythus): CPS_3013, Putative phosphoenolpyruvate synthase regulatory protein (Q47ZQ7; by sequence model)
- Cronobacter sakazakii (strain ATCC BAA-894) (Enterobacter sakazakii): ESA_02103, Putative phosphoenolpyruvate synthase regulatory protein (A7MP11; by sequence model)
- Cupriavidus metallidurans (strain ATCC 43123 / DSM 2839 / NBRC 102507 / CH34) (Ralstonia metallidurans): Rmet_1452, Putative phosphoenolpyruvate synthase regulatory protein (Q1LNE1; by sequence model)
- Cupriavidus necator (strain ATCC 17699 / DSM 428 / KCTC 22496 / NCIMB 10442 / H16 / Stanier 337) (Ralstonia eutropha): H16_A2039, Putative phosphoenolpyruvate synthase regulatory protein (Q0KA32; by sequence model)
- Cupriavidus pinatubonensis (strain JMP 134 / LMG 1197) (Cupriavidus necator (strain JMP 134)): Reut_A1865, Putative phosphoenolpyruvate synthase regulatory protein (Q470F3; by sequence model)
- Dechloromonas aromatica (strain RCB): Daro_1758, Putative phosphoenolpyruvate synthase regulatory protein (Q47F76; by sequence model)
- Deinococcus geothermalis (strain DSM 11300 / CIP 105573 / AG-3a): Dgeo_0622, Putative phosphoenolpyruvate synthase regulatory protein (Q1J0R0; by sequence model)
- Deinococcus radiodurans (strain ATCC 13939 / DSM 20539 / JCM 16871 / CCUG 27074 / LMG 4051 / NBRC 15346 / NCIMB 9279 / VKM B-1422 / R1): DR_1728, Putative phosphoenolpyruvate synthase regulatory protein (Q9RTN2; by sequence model)
- Delftia acidovorans (strain DSM 14801 / SPH-1): Daci_5065, Putative phosphoenolpyruvate synthase regulatory protein (A9BMZ9; by sequence model)
- Desulfotalea psychrophila (strain LSv54 / DSM 12343): DP2529, Putative phosphoenolpyruvate synthase regulatory protein (Q6AK68; by sequence model)
- Dichelobacter nodosus (strain VCS1703A): DNO_0628, Putative phosphoenolpyruvate synthase regulatory protein (A5EVB6; by sequence model)
- Ectopseudomonas mendocina (strain ymp) (Pseudomonas mendocina): Pmen_2084, Putative phosphoenolpyruvate synthase regulatory protein (A4XU29; by sequence model)
- Enterobacter agglomerans (Erwinia herbicola) (Pantoea agglomerans): ydiA, Putative phosphoenolpyruvate synthase regulatory protein (O54458; by sequence model)
- Enterobacter sp. (strain 638): Ent638_1744, Putative phosphoenolpyruvate synthase regulatory protein (A4W9P3; by sequence model)
- Erwinia tasmaniensis (strain DSM 17950 / CFBP 7177 / CIP 109463 / NCPPB 4357 / Et1/99): ETA_18250, Putative phosphoenolpyruvate synthase regulatory protein (B2VK01; by sequence model)
- Escherichia coli (strain 55989 / EAEC): ppsR, Phosphoenolpyruvate synthase regulatory protein (B7L6H6; by sequence model)
- Escherichia coli (strain ATCC 8739 / DSM 1576 / NBRC 3972 / NCIMB 8545 / WDCM 00012 / Crooks): ppsR, Phosphoenolpyruvate synthase regulatory protein (B1IQ53; by sequence model)
- Escherichia coli (strain K12 / DH10B): ppsR, Phosphoenolpyruvate synthase regulatory protein (B1XG10; by sequence model)
- Escherichia coli (strain K12 / MC4100 / BW2952): ppsR, Phosphoenolpyruvate synthase regulatory protein (C4ZYG5; by sequence model)
- Escherichia coli (strain SE11): ppsR, Phosphoenolpyruvate synthase regulatory protein (B6I8Q8; by sequence model)
- Escherichia coli (strain SMS-3-5 / SECEC): ppsR, Phosphoenolpyruvate synthase regulatory protein (B1LE27; by sequence model)
- Escherichia coli (strain UTI89 / UPEC): ppsR, Phosphoenolpyruvate synthase regulatory protein (Q1RB92; by sequence model)
- Escherichia coli O127:H6 (strain E2348/69 / EPEC): ppsR, Phosphoenolpyruvate synthase regulatory protein (B7US42; by sequence model)
- Escherichia coli O139:H28 (strain E24377A / ETEC): ppsR, Phosphoenolpyruvate synthase regulatory protein (A7ZMH0; by sequence model)
- Escherichia coli O157:H7: ppsR, Phosphoenolpyruvate synthase regulatory protein (P0A8A6; by sequence model)
- Escherichia coli O157:H7 (strain EC4115 / EHEC): ppsR, Phosphoenolpyruvate synthase regulatory protein (B5YPZ1; by sequence model)
- Escherichia coli O17:K52:H18 (strain UMN026 / ExPEC): ppsR, Phosphoenolpyruvate synthase regulatory protein (B7N541; by sequence model)
- Escherichia coli O1:K1 / APEC: ppsR, Phosphoenolpyruvate synthase regulatory protein (A1ABP0; by sequence model)
- Escherichia coli O45:K1 (strain S88 / ExPEC): ppsR, Phosphoenolpyruvate synthase regulatory protein (B7MAR4; by sequence model)
- Escherichia coli O6:H1 (strain CFT073 / ATCC 700928 / UPEC): ppsR, Phosphoenolpyruvate synthase regulatory protein (P0A8A5; by sequence model)
- Escherichia coli O6:K15:H31 (strain 536 / UPEC): ppsR, Phosphoenolpyruvate synthase regulatory protein (Q0THC5; by sequence model)
- Escherichia coli O7:K1 (strain IAI39 / ExPEC): ppsR, Phosphoenolpyruvate synthase regulatory protein (B7NTS8; by sequence model)
- Escherichia coli O8 (strain IAI1): ppsR, Phosphoenolpyruvate synthase regulatory protein (B7M1B1; by sequence model)
- Escherichia coli O81 (strain ED1a): ppsR, Phosphoenolpyruvate synthase regulatory protein (B7MVI2; by sequence model)
- Escherichia coli O9:H4 (strain HS): ppsR, Phosphoenolpyruvate synthase regulatory protein (A8A0P5; by sequence model)
- Escherichia fergusonii (strain ATCC 35469 / DSM 13698 / CCUG 18766 / IAM 14443 / JCM 21226 / LMG 7866 / NBRC 102419 / NCTC 12128 / CDC 0568-73): ppsR, Phosphoenolpyruvate synthase regulatory protein (B7LQ85; by sequence model)
- Hahella chejuensis (strain KCTC 2396): HCH_02122, Putative phosphoenolpyruvate synthase regulatory protein (Q2SK73; by sequence model)
- Halorhodospira halophila (strain DSM 244 / SL1) (Ectothiorhodospira halophila (strain DSM 244 / SL1)): Hhal_0219, Putative phosphoenolpyruvate synthase regulatory protein (A1WTK1; by sequence model)
- Herminiimonas arsenicoxydans: HEAR1351, Putative phosphoenolpyruvate synthase regulatory protein (A4G4T7; by sequence model)
- Idiomarina loihiensis (strain ATCC BAA-735 / DSM 15497 / L2-TR): IL1317, Putative phosphoenolpyruvate synthase regulatory protein (Q5QZ06; by sequence model)
- Janthinobacterium sp. (strain Marseille) (Minibacterium massiliensis): mma_2042, Putative phosphoenolpyruvate synthase regulatory protein (A6SZN5; by sequence model)
- Klebsiella pneumoniae subsp. pneumoniae (strain ATCC 700721 / MGH 78578): KPN78578_21280, Putative phosphoenolpyruvate synthase regulatory protein (A6TAG8; by sequence model)
- Klebsiella variicola (strain 342) (Klebsiella pneumoniae): KPK_2157, Putative phosphoenolpyruvate synthase regulatory protein (B5XQE5; by sequence model)
- Laribacter hongkongensis (strain HLHK9): LHK_02669, Putative phosphoenolpyruvate synthase regulatory protein (C1DCN2; by sequence model)
- Legionella pneumophila (strain Corby): LPC_0949, Putative phosphoenolpyruvate synthase regulatory protein (A5IC23; by sequence model)
- Legionella pneumophila (strain Lens): lpl1498, Putative phosphoenolpyruvate synthase regulatory protein (Q5WWF5; by sequence model)
- Legionella pneumophila (strain Paris): lpp1485, Putative phosphoenolpyruvate synthase regulatory protein (Q5X535; by sequence model)
- Legionella pneumophila subsp. pneumophila (strain Philadelphia 1 / ATCC 33152 / DSM 7513): lpg1528, Putative phosphoenolpyruvate synthase regulatory protein (Q5ZVB2; by sequence model)
- Leptothrix cholodnii (strain ATCC 51168 / LMG 8142 / SP-6) (Leptothrix discophora (strain SP-6)): Lcho_2834, Putative phosphoenolpyruvate synthase regulatory protein (B1XXH9; by sequence model)
- Marinobacter nauticus (strain ATCC 700491 / DSM 11845 / VT8) (Marinobacter aquaeolei): Maqu_1884, Putative phosphoenolpyruvate synthase regulatory protein (A1U1U7; by sequence model)
- Methylibium petroleiphilum (strain ATCC BAA-1232 / LMG 22953 / PM1): Mpe_A1520, Putative phosphoenolpyruvate synthase regulatory protein (A2SFZ3; by sequence model)
- Methylobacillus flagellatus (strain ATCC 51484 / DSM 6875 / VKM B-1610 / KT): Mfla_2204, Putative phosphoenolpyruvate synthase regulatory protein (Q1GZ66; by sequence model)
- Neisseria gonorrhoeae (strain ATCC 700825 / FA 1090): NGO_0202, Putative phosphoenolpyruvate synthase regulatory protein (Q5FA32; by sequence model)
- Neisseria gonorrhoeae (strain NCCP11945): NGK_0333, Putative phosphoenolpyruvate synthase regulatory protein (B4RJM3; by sequence model)
- Neisseria meningitidis serogroup A / serotype 4A (strain DSM 15465 / Z2491): NMA0827, Putative phosphoenolpyruvate synthase regulatory protein (Q9JVI4; by sequence model)
- Neisseria meningitidis serogroup B (strain ATCC BAA-335 / MC58): NMB0619, Putative phosphoenolpyruvate synthase regulatory protein (Q9K0I1; by sequence model)
- Neisseria meningitidis serogroup C (strain 053442): NMCC_0567, Putative phosphoenolpyruvate synthase regulatory protein (A9M2P6; by sequence model)
- Neisseria meningitidis serogroup C / serotype 2a (strain ATCC 700532 / DSM 15464 / FAM18): NMC0562, Putative phosphoenolpyruvate synthase regulatory protein (A1KSM7; by sequence model)
- Nitrosomonas europaea (strain ATCC 19718 / CIP 103999 / KCTC 2705 / NBRC 14298): NE2358, Putative phosphoenolpyruvate synthase regulatory protein (Q81ZK5; by sequence model)
- Nitrosomonas eutropha (strain DSM 101675 / C91 / Nm57): Neut_0869, Putative phosphoenolpyruvate synthase regulatory protein (Q0AHQ0; by sequence model)
- Nitrosospira multiformis (strain ATCC 25196 / NCIMB 11849 / C 71): Nmul_A0997, Putative phosphoenolpyruvate synthase regulatory protein (Q2YAC1; by sequence model)
- Paraburkholderia phytofirmans (strain DSM 17436 / LMG 22146 / PsJN) (Burkholderia phytofirmans): Bphyt_2439, Putative phosphoenolpyruvate synthase regulatory protein (B2T5H8; by sequence model)
- Paraburkholderia xenovorans (strain LB400): Bxeno_A2719, Putative phosphoenolpyruvate synthase regulatory protein (Q13XD2; by sequence model)
- Paracidovorax citrulli (strain AAC00-1) (Acidovorax citrulli): Aave_1381, Putative phosphoenolpyruvate synthase regulatory protein (A1TLY4; by sequence model)
- Pectobacterium atrosepticum (strain SCRI 1043 / ATCC BAA-672) (Erwinia carotovora subsp. atroseptica): ECA1852, Putative phosphoenolpyruvate synthase regulatory protein (Q6D636; by sequence model)
- Photobacterium profundum (strain SS9): PBPRA1750, Putative phosphoenolpyruvate synthase regulatory protein (Q6LRB9; by sequence model)
- Photorhabdus laumondii subsp. laumondii (strain DSM 15139 / CIP 105565 / TT01) (Photorhabdus luminescens subsp. laumondii): plu2629, Putative phosphoenolpyruvate synthase regulatory protein (Q7N3T4; by sequence model)
- Polaromonas naphthalenivorans (strain CJ2): Pnap_2400, Putative phosphoenolpyruvate synthase regulatory protein (A1VPX9; by sequence model)
- Polaromonas sp. (strain JS666 / ATCC BAA-500): Bpro_3043, Putative phosphoenolpyruvate synthase regulatory protein (Q128T5; by sequence model)
- Pseudoalteromonas atlantica (strain T6c / ATCC BAA-1087): Patl_1743, Putative phosphoenolpyruvate synthase regulatory protein (Q15V24; by sequence model)
- Pseudoalteromonas translucida (strain TAC 125): PSHAb0558, Putative phosphoenolpyruvate synthase regulatory protein (Q3ICL0; by sequence model)
- Pseudomonas aeruginosa (strain ATCC 15692 / DSM 22644 / CIP 104116 / JCM 14847 / LMG 12228 / 1C / PRS 101 / PAO1): PA1769, Putative phosphoenolpyruvate synthase regulatory protein (Q9I2X0; by sequence model)
- Pseudomonas aeruginosa (strain LESB58): PLES_35601, Putative phosphoenolpyruvate synthase regulatory protein (B7VBB0; by sequence model)
- Pseudomonas aeruginosa (strain UCBPP-PA14): PA14_41680, Putative phosphoenolpyruvate synthase regulatory protein (Q02KR0; by sequence model)
- Pseudomonas entomophila (strain DSM 28517 / CCUG 61470 / CECT 7985 / L48): PSEEN1741, Putative phosphoenolpyruvate synthase regulatory protein (Q1ICM7; by sequence model)
- Pseudomonas fluorescens (strain ATCC BAA-477 / NRRL B-23932 / Pf-5): PFL_1868, Putative phosphoenolpyruvate synthase regulatory protein (Q4KFJ6; by sequence model)
- Pseudomonas fluorescens (strain Pf0-1): Pfl01_1769, Putative phosphoenolpyruvate synthase regulatory protein (Q3KFE4; by sequence model)
- Pseudomonas fluorescens (strain SBW25): PFLU_4621, Putative phosphoenolpyruvate synthase regulatory protein (C3K116; by sequence model)
- Pseudomonas putida (strain ATCC 47054 / DSM 6125 / CFBP 8728 / NCIMB 11950 / KT2440): PP_2081, Putative phosphoenolpyruvate synthase regulatory protein (Q88L54; by sequence model)
- Pseudomonas putida (strain ATCC 700007 / DSM 6899 / JCM 31910 / BCRC 17059 / LMG 24140 / F1): Pput_3659, Putative phosphoenolpyruvate synthase regulatory protein (A5W6M3; by sequence model)
- Pseudomonas putida (strain GB-1): PputGB1_1592, Putative phosphoenolpyruvate synthase regulatory protein (B0KG76; by sequence model)
- Pseudomonas putida (strain W619): PputW619_1599, Putative phosphoenolpyruvate synthase regulatory protein (B1J593; by sequence model)
- Pseudomonas savastanoi pv. phaseolicola (strain 1448A / Race 6) (Pseudomonas syringae pv. phaseolicola (strain 1448A / Race 6)): PSPPH_2060, Putative phosphoenolpyruvate synthase regulatory protein (Q48JZ6; by sequence model)
- Pseudomonas syringae pv. syringae (strain B728a): Psyr_2089, Putative phosphoenolpyruvate synthase regulatory protein (Q4ZUP0; by sequence model)
- Pseudomonas syringae pv. tomato (strain ATCC BAA-871 / DC3000): PSPTO_2291, Putative phosphoenolpyruvate synthase regulatory protein (Q883Q9; by sequence model)
- Psychrobacter arcticus (strain DSM 17307 / VKM B-2377 / 273-4): Psyc_1334, Putative phosphoenolpyruvate synthase regulatory protein (Q4FS24; by sequence model)
- Psychrobacter cryohalolentis (strain ATCC BAA-1226 / DSM 17306 / VKM B-2378 / K5): Pcryo_1035, Putative phosphoenolpyruvate synthase regulatory protein (Q1QBY7; by sequence model)
- Ralstonia nicotianae (strain ATCC BAA-1114 / GMI1000) (Ralstonia solanacearum): RSc1420, Putative phosphoenolpyruvate synthase regulatory protein (Q8XZH5; by sequence model)
- Salmonella agona (strain SL483): ppsR, Phosphoenolpyruvate synthase regulatory protein (B5F7E7; by sequence model)
- Salmonella choleraesuis (strain SC-B67): ppsR, Phosphoenolpyruvate synthase regulatory protein (Q57PT8; by sequence model)
- Salmonella dublin (strain CT_02021853): ppsR, Phosphoenolpyruvate synthase regulatory protein (B5FJ93; by sequence model)
- Salmonella enteritidis PT4 (strain P125109): ppsR, Phosphoenolpyruvate synthase regulatory protein (B5QVV3; by sequence model)
- Salmonella gallinarum (strain 287/91 / NCTC 13346): ppsR, Phosphoenolpyruvate synthase regulatory protein (B5RAV8; by sequence model)
- Salmonella heidelberg (strain SL476): ppsR, Phosphoenolpyruvate synthase regulatory protein (B4TGI5; by sequence model)
- Salmonella newport (strain SL254): ppsR, Phosphoenolpyruvate synthase regulatory protein (B4T4P3; by sequence model)
- Salmonella paratyphi A (strain AKU_12601): ppsR, Phosphoenolpyruvate synthase regulatory protein (B5BA27; by sequence model)
- Salmonella paratyphi A (strain ATCC 9150 / SARB42): ppsR, Phosphoenolpyruvate synthase regulatory protein (Q5PH77; by sequence model)
- Salmonella paratyphi B (strain ATCC BAA-1250 / SPB7): ppsR, Phosphoenolpyruvate synthase regulatory protein (A9N171; by sequence model)
- Salmonella paratyphi C (strain RKS4594): ppsR, Phosphoenolpyruvate synthase regulatory protein (C0Q632; by sequence model)
- Salmonella schwarzengrund (strain CVM19633): ppsR, Phosphoenolpyruvate synthase regulatory protein (B4TUG5; by sequence model)
- Salmonella typhi: ppsR, Phosphoenolpyruvate synthase regulatory protein (P67198; by sequence model)
- Salmonella typhimurium (strain LT2 / SGSC1412 / ATCC 700720): ppsR, Phosphoenolpyruvate synthase regulatory protein (P67197; by sequence model)
- Shewanella amazonensis (strain ATCC BAA-1098 / SB2B): Sama_2073, Putative phosphoenolpyruvate synthase regulatory protein (A1S7C2; by sequence model)
- Shewanella baltica (strain OS155 / ATCC BAA-1091): Sbal_2489, Putative phosphoenolpyruvate synthase regulatory protein (A3D5G9; by sequence model)
- Shewanella baltica (strain OS185): Shew185_2482, Putative phosphoenolpyruvate synthase regulatory protein (A6WP80; by sequence model)
- Shewanella baltica (strain OS195): Sbal195_2602, Putative phosphoenolpyruvate synthase regulatory protein (A9L4I0; by sequence model)
- Shewanella baltica (strain OS223): Sbal223_1862, Putative phosphoenolpyruvate synthase regulatory protein (B8E794; by sequence model)
- Shewanella denitrificans (strain OS217 / ATCC BAA-1090 / DSM 15013): Sden_2010, Putative phosphoenolpyruvate synthase regulatory protein (Q12MN3; by sequence model)
- Shewanella frigidimarina (strain NCIMB 400): Sfri_2298, Putative phosphoenolpyruvate synthase regulatory protein (Q081C1; by sequence model)
- Shewanella halifaxensis (strain HAW-EB4): Shal_1704, Putative phosphoenolpyruvate synthase regulatory protein (B0TPZ1; by sequence model)
- Shewanella loihica (strain ATCC BAA-1088 / PV-4): Shew_1548, Putative phosphoenolpyruvate synthase regulatory protein (A3QD67; by sequence model)
- Shewanella oneidensis (strain ATCC 700550 / JCM 31522 / CIP 106686 / LMG 19005 / NCIMB 14063 / MR-1): SO_2645, Putative phosphoenolpyruvate synthase regulatory protein (Q8EDU8; by sequence model)
- Shewanella pealeana (strain ATCC 700345 / ANG-SQ1): Spea_2550, Putative phosphoenolpyruvate synthase regulatory protein (A8H5N3; by sequence model)
- Shewanella piezotolerans (strain WP3 / JCM 13877): swp_1850, Putative phosphoenolpyruvate synthase regulatory protein (B8CLG1; by sequence model)
- Shewanella putrefaciens (strain CN-32 / ATCC BAA-453): Sputcn32_2244, Putative phosphoenolpyruvate synthase regulatory protein (A4Y7N2; by sequence model)
- Shewanella sediminis (strain HAW-EB3): Ssed_1870, Putative phosphoenolpyruvate synthase regulatory protein (A8FUF8; by sequence model)
- Shewanella sp. (strain ANA-3): Shewana3_1735, Putative phosphoenolpyruvate synthase regulatory protein (A0KVZ9; by sequence model)
- Shewanella sp. (strain MR-4): Shewmr4_1591, Putative phosphoenolpyruvate synthase regulatory protein (Q0HJU9; by sequence model)
- Shewanella sp. (strain MR-7): Shewmr7_1666, Putative phosphoenolpyruvate synthase regulatory protein (Q0HW44; by sequence model)
- Shewanella sp. (strain W3-18-1): Sputw3181_1764, Putative phosphoenolpyruvate synthase regulatory protein (A1RIV6; by sequence model)
- Shewanella woodyi (strain ATCC 51908 / MS32): Swoo_2716, Putative phosphoenolpyruvate synthase regulatory protein (B1KIE1; by sequence model)
- Shigella boydii serotype 18 (strain CDC 3083-94 / BS512): ppsR, Phosphoenolpyruvate synthase regulatory protein (B2U2K8; by sequence model)
- Shigella boydii serotype 4 (strain Sb227): ppsR, Phosphoenolpyruvate synthase regulatory protein (Q321G0; by sequence model)
- Shigella dysenteriae serotype 1 (strain Sd197): ppsR, Phosphoenolpyruvate synthase regulatory protein (Q32FJ7; by sequence model)
- Shigella flexneri: ppsR, Phosphoenolpyruvate synthase regulatory protein (P0A8A7; by sequence model)
- Shigella flexneri serotype 5b (strain 8401): ppsR, Phosphoenolpyruvate synthase regulatory protein (Q0T4R2; by sequence model)
- Shigella sonnei (strain Ss046): ppsR, Phosphoenolpyruvate synthase regulatory protein (Q3Z250; by sequence model)
- Sodalis glossinidius (strain morsitans): SG1428, Putative phosphoenolpyruvate synthase regulatory protein (Q2NT22; by sequence model)
- Stenotrophomonas maltophilia (strain K279a): Smlt2974, Putative phosphoenolpyruvate synthase regulatory protein (B2FJE7; by sequence model)
- Stenotrophomonas maltophilia (strain R551-3): Smal_2421, Putative phosphoenolpyruvate synthase regulatory protein (B4SMR2; by sequence model)
- Stutzerimonas stutzeri (strain A1501) (Pseudomonas stutzeri): PST_2038, Putative phosphoenolpyruvate synthase regulatory protein (A4VL58; by sequence model)
- Thiobacillus denitrificans (strain ATCC 25259 / T1): Tbd_0617, Putative phosphoenolpyruvate synthase regulatory protein (Q3SL47; by sequence model)
- Thiocapsa roseopersicina: Putative phosphoenolpyruvate synthase regulatory protein (Q83WU4; by sequence model)
- Variovorax paradoxus (strain S110): Vapar_1815, Putative phosphoenolpyruvate synthase regulatory protein (C5CUN7; by sequence model)
- Verminephrobacter eiseniae (strain EF01-2): Veis_2049, Putative phosphoenolpyruvate synthase regulatory protein (A1WJJ2; by sequence model)
- Vibrio atlanticus (strain LGP32) (Vibrio splendidus (strain Mel32)): VS_II1224, Putative phosphoenolpyruvate synthase regulatory protein (B7VSY8; by sequence model)
- Vibrio campbellii (strain ATCC BAA-1116): VIBHAR_06516, Putative phosphoenolpyruvate synthase regulatory protein (A7N4V5; by sequence model)
- Vibrio cholerae serotype O1 (strain ATCC 39315 / El Tor Inaba N16961): VC_A0986, Putative phosphoenolpyruvate synthase regulatory protein (Q9KKW4; by sequence model)
- Vibrio cholerae serotype O1 (strain ATCC 39541 / Classical Ogawa 395 / O395): VC0395_0252, Putative phosphoenolpyruvate synthase regulatory protein (A5F0Z4; by sequence model)
- Vibrio cholerae serotype O1 (strain M66-2): VCM66_A0945, Putative phosphoenolpyruvate synthase regulatory protein (C3LWP9; by sequence model)
- Vibrio parahaemolyticus serotype O3:K6 (strain RIMD 2210633): VPA0373, Putative phosphoenolpyruvate synthase regulatory protein (Q87J80; by sequence model)
- Vibrio vulnificus (strain CMCP6): VV2_0006, Putative phosphoenolpyruvate synthase regulatory protein (Q8D7Y9; by sequence model)
- Vibrio vulnificus (strain YJ016): VVA0515, Putative phosphoenolpyruvate synthase regulatory protein (Q7MF05; by sequence model)
- Xanthomonas campestris pv. campestris (strain 8004): XC_1953, Putative phosphoenolpyruvate synthase regulatory protein (Q4UVA7; by sequence model)
- Xanthomonas campestris pv. campestris (strain ATCC 33913 / DSM 3586 / NCPPB 528 / LMG 568 / P 25): XCC2165, Putative phosphoenolpyruvate synthase regulatory protein (Q8P8S4; by sequence model)
- Xanthomonas campestris pv. campestris (strain B100): xcc-b100_2016, Putative phosphoenolpyruvate synthase regulatory protein (B0RSD4; by sequence model)
- Xanthomonas citri pv. citri (strain 306): XAC2042, Putative phosphoenolpyruvate synthase regulatory protein (Q8PKW5; by sequence model)
- Xanthomonas euvesicatoria pv. vesicatoria (strain 85-10) (Xanthomonas campestris pv. vesicatoria): XCV2203, Putative phosphoenolpyruvate synthase regulatory protein (Q3BTH9; by sequence model)
- Xanthomonas oryzae pv. oryzae (strain KACC10331 / KXO85): XOO2212, Putative phosphoenolpyruvate synthase regulatory protein (Q5H0Q5; by sequence model)
- Xanthomonas oryzae pv. oryzae (strain MAFF 311018): XOO2080, Putative phosphoenolpyruvate synthase regulatory protein (Q2P3P2; by sequence model)
- Xylella fastidiosa (strain 9a5c): XF_1260, Putative phosphoenolpyruvate synthase regulatory protein (Q9PDW9; by sequence model)
- Xylella fastidiosa (strain M12): Xfasm12_0594, Putative phosphoenolpyruvate synthase regulatory protein (B0U5U4; by sequence model)
- Xylella fastidiosa (strain M23): XfasM23_0549, Putative phosphoenolpyruvate synthase regulatory protein (B2I916; by sequence model)
- Xylella fastidiosa (strain Temecula1 / ATCC 700964): PD_0525, Putative phosphoenolpyruvate synthase regulatory protein (Q87E04; by sequence model)
- Yersinia enterocolitica serotype O:8 / biotype 1B (strain NCTC 13174 / 8081): YE2177, Putative phosphoenolpyruvate synthase regulatory protein (A1JPI0; by sequence model)
- Yersinia pestis: YPO2410, Putative phosphoenolpyruvate synthase regulatory protein (Q8ZDY4; by sequence model)
- Yersinia pestis (strain Pestoides F): YPDSF_0739, Putative phosphoenolpyruvate synthase regulatory protein (A4TIN3; by sequence model)
- Yersinia pestis bv. Antiqua (strain Antiqua): YPA_1754, Putative phosphoenolpyruvate synthase regulatory protein (Q1C752; by sequence model)
- Yersinia pestis bv. Antiqua (strain Nepal516): YPN_1864, Putative phosphoenolpyruvate synthase regulatory protein (Q1CII7; by sequence model)
- Yersinia pseudotuberculosis serotype I (strain IP32953): YPTB2319, Putative phosphoenolpyruvate synthase regulatory protein (Q66A13; by sequence model)
- Yersinia pseudotuberculosis serotype IB (strain PB1/+): YPTS_2394, Putative phosphoenolpyruvate synthase regulatory protein (B2K5K4; by sequence model)
- Yersinia pseudotuberculosis serotype O:1b (strain IP 31758): YpsIP31758_1736, Putative phosphoenolpyruvate synthase regulatory protein (A7FHI3; by sequence model)
- Yersinia pseudotuberculosis serotype O:3 (strain YPIII): YPK_1842, Putative phosphoenolpyruvate synthase regulatory protein (B1JJ39; by sequence model)

Literature: PMID:20044937
